LexA regulon
Erythrobacter sp. NAP1, RegPrecise 3

Biological process: SOS response
Effector: DNA damage
Regulator family: LexA
Regulator locus tag: NAP1_05785
Regulog: LexA - Sphingomonadales
Regulator type: Transcription factor
Regulation mode: repressor
Size: 12 genes in 10 operons
Method: comparative genomics reconstruction; positions are relative to the first gene's start codon

Regulated operons:
- COG3871. Site: GTTCCTAATATGTTC at -128 (score 4.7). Genes: COG3871 (NAP1_04570): General stress protein.
- lexA. Site: GTTCCACATTCGTTC at -158 (score 5.3). Genes: lexA (NAP1_05785): SOS-response repressor and protease LexA (EC 3.4.21.88).
- PF04055. Site: GTTCTTTATATGTTC at -20 (score 5.1). Genes: PF04055 (NAP1_06190): Radical SAM domain protein.
- radA-cvpA. Site: GTTCCACAAATGTTC at -77 (score 5.2). Genes: radA (NAP1_05385): DNA repair protein RadA; cvpA (NAP1_05390): Colicin V production protein.
- rmuC. Site: GTTCCATGTATGTTC at -5 (score 4.9). Genes: rmuC (NAP1_01345): DNA recombination protein RmuC.
- imuA-NAP1_04580. Site: GAACATATTAGGAAC at -148 (score 0.7). Genes: imuA (NAP1_04575): Predicted RecA/RadA recombinase; NAP1_04580: hypothetical protein.
- recA. Site: GTTCTACTCTTGTTC at -126 (score 5). Genes: recA (NAP1_06995): Recombinase A.
- PF06319. Site: GTTCGCTCTATGTTC at -27 (score 4.9). Genes: PF06319 (NAP1_13438): Conserved hypothetical protein.
- uvrD. Site: GTTCCCTACCTGTTC at -39 (score 5.3). Genes: uvrD (NAP1_06915): ATP-dependent DNA helicase II.
- uvrA. Site: GAACATTTGCGGAAC at -64 (score 0.6). Genes: uvrA (NAP1_07150): Excinuclease ABC subunit A.
